Reaction catalysed:
- acetate + diphosphate = acetyl phosphate + phosphate
Rhea reactions: acetate + diphosphate = acetyl phosphate + phosphate (RHEA:24276)

This is EC 2.7.2.12, acetate kinase (diphosphate).
Other names: Acetate kinase (pyrophosphate)
Class: Transferases (EC 2.-.-.-) > Transferring phosphorus-containing groups (EC 2.7.-.-) > Phosphotransferases with a carboxy group as acceptor (EC 2.7.2.-)
